MNXR130847: coagulation factor VIIa

Reaction: H-D-Ile-Pro-Arg + 4-nitroaniline = H-D-Ile-Pro-Arg-p-nitroanilide + H2O
Not balanced or not checked.
Compounds:
- H-D-Ile-Pro-Arg (MNXM167887; sabiorkM:27079)
- 4-nitroaniline (MNXM2087; chebi:17064), C6H6N2O2, charge 0, SMILES NC1=CC=C([N+](=O)[O-])C=C1
- H-D-Ile-Pro-Arg-p-nitroanilide (MNXM167888; sabiorkM:27080)
- H2O (WATER; mnx:WATER), H2O, charge 0, SMILES [H]O[H]
EC numbers: 3.4.21.21 (coagulation factor VIIa); 3.4.21.4 (trypsin); 3.4.21.5 (thrombin)

The same reaction in each source database:
- SABIO-RK 11846: H2O + H-D-Ile-Pro-Arg-p-nitroanilide = 4-Nitroaniline + H-D-Ile-Pro-Arg
